Organism: Homo sapiens

Regulation collected from pathway and interaction resources:
1. FOXP3 (Forkhead box protein P3) regulates transcription of [this gene product] [HTRIdb; PMID 20554955]
2. Binding partners, no direction known: AP1G1 [HINT, HPRD, LMPID, Lit-BM-17; PMID 10814529, 12042876, 15758025, 9653655, 10477754, 12483220, 10747088]; AP1G2 [HINT, HPRD, SPIKE; PMID 10814529, 33961781, 10477754, 16713569]; GGA1 [HINT, HPRD, Lit-BM-17, SPIKE; PMID 10747088, 10814529]; GGA2 [HPRD, SPIKE; PMID 10747088, 10814529]; SCAMP1 [HPRD, Lit-BM-17, SPIKE; PMID 10777571, 16713569]

Intercellular roles and location: intracellular, transmembrane

Target: SYNRG
Identifier: Q9UMZ2
Protein name: Synergin gamma